MetaCyc pathway: coniferin metabolism

4 reactions in ModelSEED biochemistry, ordered through shared intermediates.

1. rxn01888 | UDPglucose:coniferyl-alcohol 4'-beta-D-glucosyltransferase | UDP-glucose + Coniferol => UDP + H+ + Coniferin | EC 2.4.1.111; dG'0 -20.0 +/- 0.6 kcal/mol (eQuilibrator)
2. rxn01889 | Coniferin beta-D-glucosidase | D-Glucose + Coniferol => H2O + Coniferin | EC 3.2.1.126; dG'0 -15.4 +/- 0.4 kcal/mol (eQuilibrator)
3. rxn15348 | Coniferin beta-D-glucosidase | beta-D-Glucose + Coniferol => H2O + Coniferin | EC 3.2.1.126; dG'0 -15.5 +/- 0.4 kcal/mol (eQuilibrator)
4. rxn17497 | uridine diphosphoglucose-coniferyl alcohol glucosyltransferase | Coniferol + UDP-GLUCOSE => UDP + H+ + Coniferin | EC 2.4.1.111; dG'0 -20.7 +/- 0.5 kcal/mol (eQuilibrator)

Classes: Phenylpropanoid Derivative Degradation; Lignin Biosynthesis; Phenolic Compound Degradation; Secondary Metabolite Degradation; Aromatic Compound Degradation; Phenylpropanoid Derivative Biosynthesis; Degradation/Utilization/Assimilation; Secondary Metabolite Biosynthesis